5-(N-Methyl-4,5-dihydro-1H-pyrrol-2-yl)pyridin-2-ol
KEGG compound C21075

Properties:
- Formula: C10H12N2O
- Exact mass: 176.0950
- Mol weight: 176.21

Reactions:
- (S)-6-Hydroxynicotine + Oxygen <=> 5-(N-Methyl-4,5-dihydro-1H-pyrrol-2-yl)pyridin-2-ol + Hydrogen peroxide (R11048, EC 1.5.3.5)
- 5-(N-Methyl-4,5-dihydro-1H-pyrrol-2-yl)pyridin-2-ol + H2O <=> 6-Hydroxypseudooxynicotine (R11049, EC 1.5.3.5, 1.5.3.6)
- (R)-6-Hydroxynicotine + Oxygen <=> 5-(N-Methyl-4,5-dihydro-1H-pyrrol-2-yl)pyridin-2-ol + Hydrogen peroxide (R11050, EC 1.5.3.6)

Pathways:
- Nicotinate and nicotinamide metabolism (map00760)
- Metabolic pathways (map01100)
- Microbial metabolism in diverse environments (map01120)

Modules:
- Nicotine degradation, pyridine pathway, nicotine => 2,6-dihydroxypyridine/succinate semialdehyde (M00810)

Cross-references:
- PubChem: 295369337
- PDB-CCD: HNH[PDBj]
